Iodoacetamide
organism not stated, Comparative Toxicogenomics Database, MeSH D007460

Iodoacetamide results in increased alkylation of protein:
- CYP3A4 (PMID 17497897)

Interactions in context:
- Iodoacetamide inhibits the reaction [Raloxifene Hydrochloride results in decreased activity of CYP3A4 protein] (PMID 17497897)
- Iodoacetamide binds to and results in increased activity of TRPA1 protein (PMID 17237762)
